Organism: Homo sapiens
Source: CORUM
Cell line: HEK293 cells
Purification: coimmunoprecipitation; confocal microscopy
Reference: PMID 25225202

Subunits (2):
- ACE2 (angiotensin converting enzyme 2): Angiotensin-converting enzyme 2
- AGTR1 (angiotensin II receptor type 1): Type-1 angiotensin II receptor

Complex: ACE2-AGTR1 complex
Coimmunoprecipitation experiments demonstrated that type 1 angiotensin II receptor(AT1R) and ACE2 form complexes, and these interactions were decreased by angiotensin II (Ang-II) treatment, which also enhanced ACE2 ubiquitination (PMID: 25225202).
Functions: angiotensin maturation; regulation of systemic arterial blood pressure by renin-angiotensin; G protein-coupled receptor signaling pathway; regulation of blood pressure; receptor internalization; angiotensin-activated signaling pathway
Disease: ACE2 has been also identified as the cellular receptor for the severe acute respiratory syndrome coronavirus (SARS-CoV). ACE2 polymorphisms have been associated with hypertension in humans (PMID: 25225202).
